Reaction catalysed:
- L-arginine + ATP = N(omega)-phospho-L-arginine + ADP + H(+)
Rhea reactions: L-arginine + ATP = N(omega)-phospho-L-arginine + ADP + H(+) (RHEA:22940)
Cofactors recorded on its proteins: a divalent metal cation (1)

Swiss-Prot proteins (31 in 29 organisms):
- Amphioctopus fangsiao (Ocellated octopus) (Octopus ocellatus): G1ESZ9
- Anthopleura japonica (Sea anemone): O15992
- Apis mellifera (Honeybee): ARGK (O61367)
- Apostichopus japonicus (Japanese spiky sea cucumber) (Stichopus japonicus): AK (Q9XY07)
- Artemia franciscana (Brine shrimp) (Artemia sanfranciscana): ARGK (Q95V58)
- Caenorhabditis elegans: F46H5.3 (Q10454), ZC434.8 (Q27535)
- Callinectes bellicosus (Warrior swimming crab): A0A976YI25
- Callinectes sapidus (Blue crab): Q9NH49
- Carcinus maenas (Common shore crab) (Green crab): Q9U9J4
- Chionoecetes opilio (Atlantic snow crab) (Cancer opilio): P86699
- Drosophila melanogaster (Fruit fly): Argk1 (P48610)
- Eriocheir sinensis (Chinese mitten crab): Q9NH48
- Haliotis madaka (Giant abalone) (Nordotis madaka): P51544
- Homarus gammarus (European lobster) (Homarus vulgaris): P14208
- Limulus polyphemus (Atlantic horseshoe crab): P51541
- Liolophura japonica (Chiton) (Acanthopleura japonica): O15990
- Metapenaeus ensis (Greasyback shrimp) (Penaeus ensis): B1PVZ9
- Pachygrapsus marmoratus (Marbled rock crab) (Cancer marmoratus): Q9GYX1
- Penaeus japonicus (Kuruma prawn) (Marsupenaeus japonicus): P51545
- Penaeus monodon (Giant tiger prawn): AK (C7E3T4)
- Penaeus vannamei (Whiteleg shrimp) (Litopenaeus vannamei): Q004B5, B0FRF9
- Plodia interpunctella (Indianmeal moth): ARGK (Q95PM9)
- Polybetes pythagoricus (South American huntsman spider) (Ocypete pythagorica): A0A286R7K5
- Procambarus clarkii (Red swamp crayfish) (Cambarus clarkii): H6VGI2
- Schistocerca americana (American grasshopper): ARGK (P91798)
- Scylla paramamosain (Mud crab): H6VGI3
- Scylla serrata (Mud crab): C9EIP1
- Trypanosoma cruzi: O96507
- Turbo cornutus (Horned turban) (Battilus cornutus): O15989

This is EC 2.7.3.3, arginine kinase.
Other names: arginine phosphokinase
Class: Transferases (EC 2.-.-.-) > Transferring phosphorus-containing groups (EC 2.7.-.-) > Phosphotransferases with a nitrogenous group as acceptor (EC 2.7.3.-)
